SH3BP1: pathway-derived functional interactions
Reactome functional interaction network. Organism: Homo sapiens.

- SH3BP1 acts on [catalysis] RAC1.